MNXR158993: Transport of IleProLys, Extracellular

Reaction: PMF (MNXM01) [side 1] + Isolecyl-Prolyl-Lysine (MNXM744759) [side 1] = PMF (MNXM01) [side 2] + Isolecyl-Prolyl-Lysine (MNXM744759) [side 2]
Mass and charge balanced. Transport between compartments.
Compounds:
- PMF (MNXM01; mnx:PMF), H, charge 1, SMILES [H+]
- Isolecyl-Prolyl-Lysine (MNXM744759; biggM:ileprolys), C17H33N4O4, charge 1, SMILES CCC(C)[C@@H](N)C(=O)N1CCC[C@@H]1C(=O)N[C@H](CCCC[NH3+])C(=O)O

The same reaction in each source database:
- BiGG ILEPROLYSt (Transport of IleProLys, Extracellular): H+ [cytosol] + Isolecyl-Prolyl-Lysine [cytosol] = H+ [extracellular] + Isolecyl-Prolyl-Lysine [extracellular]
- VMH ILEPROLYSt: h [extracellular] + Isolecyl-Prolyl-Lysine [extracellular] => h [cytosol] + Isolecyl-Prolyl-Lysine [cytosol]
